Tyro3 (MGI:MGI:104294)
GO-CAM causal activity model. Organism: Mus musculus.

Annotated activities:
- Tyro3 acts causally upstream of or within natural killer cell differentiation (results in acquisition of features of natural killer cell) [genetic interaction: PMID 16751775]
- Tyro3 acts causally upstream of or within neuropeptide signaling pathway [mutant phenotype: PMID 9331176]
- Tyro3 acts causally upstream of or within platelet activation [mutant phenotype: PMID 15650770]
- Tyro3 acts causally upstream of or within secretion by cell (occurs in platelet) [mutant phenotype: PMID 15650770]
- Tyro3 acts causally upstream of or within ovulation cycle [genetic interaction: PMID 18787040]
- Tyro3 acts causally upstream of or within positive regulation of phosphatidylinositol 3-kinase/protein kinase B signal transduction (occurs in platelet) [genetic interaction: PMID 15650770]
- Tyro3 acts causally upstream of or within apoptotic cell clearance [genetic interaction: PMID 18159085]
- Tyro3 acts causally upstream of or within negative regulation of lymphocyte activation [genetic interaction: PMID 11452127]
- Tyro3 acts causally upstream of or within negative regulation of neuron apoptotic process (occurs in forebrain) [genetic interaction: PMID 18787040]
- Tyro3 acts causally upstream of or within apoptotic cell clearance (occurs in bone marrow) [genetic interaction: PMID 17442946]
- Tyro3 acts causally upstream of or within vagina development (results in development of vagina) [genetic interaction: PMID 18393392]
- Tyro3 acts causally upstream of or within spermatogenesis (occurs in seminiferous tubule) [genetic interaction: PMID 10227296]
- Tyro3 acts causally upstream of or within substrate adhesion-dependent cell spreading (occurs in platelet) [mutant phenotype: PMID 15650770]
- Tyro3 acts causally upstream of or within forebrain cell migration (occurs in forebrain; results in movement of CNS neuron (sensu Vertebrata)) [genetic interaction: PMID 18787040]
- Tyro3 has protein binding; input Axl [physical interaction: PMID 18787040]